(S)-5-oxo-2,5-dihydrofuran-2-acetate delta3-delat2-isomerase
KEGG reaction R06990

Equation:
(S)-5-Oxo-2,5-dihydrofuran-2-acetate <=> 2-Oxo-2,3-dihydrofuran-5-acetate

Compounds:
2-Oxo-2,3-dihydrofuran-5-acetate (C03586, C6H6O4)
(S)-5-Oxo-2,5-dihydrofuran-2-acetate (C14610, C6H6O4)

Substrate-product pairs:
2-Oxo-2,3-dihydrofuran-5-acetate / (S)-5-Oxo-2,5-dihydrofuran-2-acetate (RC01109)

Pathways:
Benzoate degradation (map00362)
Metabolic pathways (map01100)
Microbial metabolism in diverse environments (map01120)
Degradation of aromatic compounds (map01220)

Modules:
Catechol ortho-cleavage, catechol => 3-oxoadipate (M00568)

Enzymes:
muconolactone Delta-isomerase (EC 5.3.3.4)

Orthologs:
muconolactone D-isomerase (catC, K03464)

Cross-references:
RHEA: 12351
